Organism: Homo sapiens

Complexes listed under this subunit:
[this subunit] x2 [PDB; PDB:2vpi, PDB:2vxo]

Subunit: GMPS